A compound

[Properties]
- Formula: C15H19N3O7
- Exact mass: 353.1223
- Mol weight: 353.3273

The compound described above: Boc-Asn-OPhNO2
KEGG compound C02138

[Cross-references]
- PubChem: 5217
- ChEBI: 3147
- NIKKAJI: J421.729B
